Biotransformation rule bt0156: 2,4,6-Trihydroxy-1,3,5-triazine -> Biuret (EAWAG-BBD)

Aerobic Likelihood: Likely
EAWAG-BBD Reaction(s):
- Cyanuric acid (Oc1nc(O)nc(O)n1) + H2O + H2O => Biuret (NC(=O)NC(N)=O) + H+ + HCO3-; catalysed by cyanuric acid amidohydrolase (EC 3.5.2.15); via [Carboxybiuret]; reference: Fruchey I, Shapir N, Sadowsky MJ, Wackett LP. Appl Environ Microbiol (2003) 69(6): 3653-7.
Comments:
The trihydroxy compound forms a trione intermediate prior to hydrolysis of the ring. This rule handles both tautomeric forms.
Enzymes whose known reactions match this rule in silico (enviLink): cyanuric acid amidohydrolase (EC 3.5.2.15).